Curated chemical-gene interactions, Comparative Toxicogenomics Database
Organism: organism not stated

The compound results in decreased activity of protein:
- ABCB1 (PMID 21229979)

Compound: PB28 compound (MeSH C513937)
